Enzyme: phosphatidylglycerol---prolipoprotein diacylglyceryl transferase
EC 2.5.1.145
Class: Transferases > Transferring alkyl or aryl groups, other than methyl groups > Transferring alkyl or aryl groups, other than methyl groups (only sub-subclass identified to date)
Systematic name: L-1-phosphatidyl-sn-glycerol:[prolipoprotein]-L-cysteine diacyl-sn-glyceryltransferase
Also called: lgt (gene name)

Reaction:
* L-1-phosphatidyl-sn-glycerol + a [prolipoprotein]-L-cysteine = sn-glycerol 1-phosphate + an [prolipoprotein]-S-1,2-diacyl-sn-glyceryl-L-cysteine

Substrates:
* L-1-phosphatidyl-sn-glycerol; [prolipoprotein]-L-cysteine

Products:
* sn-glycerol 1-phosphate; [prolipoprotein]-S-1,2-diacyl-sn-glyceryl-L-cysteine

Comment:
* This bacterial enzyme, which is associated with the membrane, catalyses the transfer of an sn-1,2-diacylglyceryl group from phosphatidylglycerol to the sulfhydryl group of the prospective N-terminal cysteine of a prolipoprotein, the first step in the formation of mature triacylated lipoproteins.

Orthologs:
* phosphatidylglycerol---prolipoprotein diacylglyceryl transferase (lgt, umpA, K13292): E. coli lgt

History:
* EC 2.5.1.145 created 2018

References:
* Sankaran K and Wu HC. Lipid modification of bacterial prolipoprotein. Transfer of diacylglyceryl moiety from phosphatidylglycerol. J Biol Chem 269:19701-6 (1994) PMID:8051048
* Qi HY et al. Structure-function relationship of bacterial prolipoprotein diacylglyceryl transferase: functionally significant conserved regions. J Bacteriol 177:6820-4 (1995) PMID:7592473
* Gan K et al. The umpA gene of Escherichia coli encodes phosphatidylglycerol:prolipoprotein diacylglyceryl transferase (lgt) and regulates thymidylate synthase levels through translational coupling. J Bacteriol 177:1879-82 (1995) PMID:7896715
* Sankaran K et al. Roles of histidine-103 and tyrosine-235 in the function of the prolipoprotein diacylglyceryl transferase of Escherichia coli. J Bacteriol 179:2944-8 (1997) PMID:9139912
* Pailler J et al. Phosphatidylglycerol::prolipoprotein diacylglyceryl transferase (Lgt) of Escherichia coli has seven transmembrane segments, and its essential residues are embedded in the membrane. J Bacteriol 194:2142-51 (2012) PMID:22287519
